Text mining of the figure suggests these Homo sapiens genes: WNT3A, BDNF, CA3, CA1, WNT3, WNT2, AN, GSK3B, MSC, WNT1, WNT7B
Text mining of the figure suggests these Mus musculus genes: Wnt3a, Bdnf, Wnt3, Wnt2, Gsk3b, Msc, Wnt1, Wnt7b

Caption: Influence of antidepressants and mesenchymal stem cells on adult hippocampal neurogenesis via the Wnt signaling pathway (The figure was made in Biorender).
Paper: Boosting Neurogenesis in the Adult Hippocampus Using Antidepressants and Mesenchymal Stem Cells. Marta Kot, et al. Cells. 2022 Oct;11(20):3234. PMC9600461, F3
Pathway figure: Boosting Neurogenesis in the Adult Hippocampus Using Antidepressants and Mesenchymal Stem Cells
